UBE2MP1 (Homo sapiens): relations recorded in Comparative Toxicogenomics Database

UBE2MP1 is affected by Lactic Acid [PMID 30851411]; bisphenol A [PMID 31601247]; fulvestrant [PMID 31601247]; methylparaben [PMID 31745603]; valproic acid [PMID 29154799].